Reaction: diphosphate + Cyclic-Phosphate-Terminated-RNAs + AMP = ATP + 3-Prime-Phosphate-Terminated-RNAs
Mass and charge balanced.
Compounds:
- diphosphate (MNXM11; chebi:33019), HO7P2, charge -3, SMILES [H]OP(=O)([O-])OP(=O)([O-])[O-]
- Cyclic-Phosphate-Terminated-RNAs (MNXM727721; seedM:cpd26766), C5H6O9P2*2, charge -2, SMILES [*]OP(=O)([O-])OC[C@H]1O[C@@H]([*])[C@@H]2OP(=O)([O-])O[C@@H]21
- AMP (MNXM728294; chebi:456215), C10H12N5O7P, charge -2, SMILES NC1=NC=NC2=C1N=CN2[C@@H]1O[C@H](COP(=O)([O-])[O-])[C@@H](O)[C@H]1O
- ATP (MNXM3; chebi:30616), C10H12N5O13P3, charge -4, SMILES NC1=NC=NC2=C1N=CN2[C@@H]1O[C@H](COP(=O)([O-])OP(=O)([O-])OP(=O)([O-])[O-])[C@@H](O)[C@H]1O
- 3-Prime-Phosphate-Terminated-RNAs (MNXM728801; seedM:cpd22056), C5H7O10P2*2, charge -3, SMILES [*]OP(=O)([O-])OC[C@H]1O[C@@H]([*])[C@H](O)[C@@H]1OP(=O)([O-])[O-]

The same reaction in each source database:
- ModelSEED: ATP + 3-Prime-Phosphate-Terminated-RNAs = PPi + AMP + H+ + Cyclic-Phosphate-Terminated-RNAs

Names: RNA-3'-phosphate:RNA ligase (cyclizing, AMP-forming); RNA cyclase; RNA-3'-phosphate cyclase; RNA-3-PHOSPHATE-CYCLASE-RXN.c; RNA 3'-terminal-phosphate cyclase (ATP)
EC numbers: 6.5.1.4 (RNA 3'-terminal-phosphate cyclase (ATP))
Source identifiers: ModelSEED rxn20789
MetaNetX MNXR175727
